# CD300LB (CD300 molecule like family member b)

Organism: Homo sapiens
Source: PhosphoSitePlus regulatory sites

Modified sites with a known effect (1):
- Y188 phosphorylation: EPGEQPIyMNFSEPL | function: activity, induced | process: transcription, altered | protein binding: GRB2 (induced) | note: cytokine production; Interaction with Grb2 required Fyn. | PMID 16920917; 17928527

Protein type: Membrane protein, integral; Receptor, misc.
UniProt: A8K4G0
